Significantly differentiated expressed genes that were identified by KEGG as involved in the “Phototransduction – fly” signaling pathway in NBSE vs
Molecular insights into reproduction regulation of female Oriental River prawns Macrobrachium nipponense through comparative transcriptomic analysis. Hui Qiao, et al. Sci Rep. 2017;7:12161. PMC5610250, F5

Significantly differentiated expressed genes that were identified by KEGG as involved in the “Phototransduction – fly” signaling pathway in NBSE vs. BSE. Notes: Red boxes indicate significantly increased expression. Black boxes indicate unchanged expression. Based on KEGG map04745 (http://www.genome.jp/kegg-bin/show_pathway?ko04745).

Candidate Drosophila melanogaster genes, from OCR of the figure and alias matching: rh, trpl, Dark, inaD, Cam, ninaC, mag, rk, gg, hv, rdgC
